Pathway figure: Major components of the vertebrate Hedgehog pathway are dynamically localized to the primary cilium in response to Hedgehog ligand
Paper: Signalling in the primary cilium through the lens of the Hedgehog pathway. Eduardo D. Gigante, et al. Wiley Interdiscip Rev Dev Biol. ;9(6):e377-e377. PMC7444278, F3
Possible Homo sapiens genes, matched automatically to the figure's text: PTCH1, SMO, SUFU, KIF7, TULP3, GPR161

Caption: (Left) In the absence of vHH, the PTCH1 receptor is enriched in cilia, suppressing the ciliary enrichment and activation of SMO. KIF7 aids in shuttling the SUFU-GLI complex to the ciliary tip. Negative regulator GPR161 activates adenylyl cyclase 3 (AC3), facilitating PKA activation. PKA phosphorylates the full length GLI (GLIFL) which promotes the formation of GLI repressor (GLIR). GLIR translocates to the nucleus and suppresses vHH-dependent gene targets. (Right) vHH ligand binds PTCH1, which is subsequently removed from the cilium permitting ciliary SMO enrichment and activation (star). Activated SMO promotes the dissociation of the GLI-SUFU enabling activated GLI (GLIA) formation. GLIA translocates to the nucleus to promote HH-dependent gene transcription.
